Causal activity model. Organism: Rattus norvegicus.

1. activity of Erbb2 [direct assay: PMID 19632177]
   is causally upstream of or within ERBB2-ERBB4 signaling pathway [direct assay: PMID 19632177]

Gene products: Erbb2

Model: Erbb2 (RGD:2561)